Pathway figure: Astaxanthin improves insulin sensitivity and glucose uptake
Paper: Astaxanthin: A Potential Mitochondrial-Targeted Antioxidant Treatment in Diseases and with Aging. Mónika Sztretye, et al. Oxid Med Cell Longev. 2019;2019:3849692. PMC6878783, F2
Automatic matches of the figure's words to Homo sapiens gene names (unchecked): IRS1, RAC1, RAB10, RAB13, RAB14

Caption: Astaxanthin improves insulin sensitivity and glucose uptake. Schematic representation of the insulin-mediated signaling pathway resulting in the translocation of GLUT4 glucose transporter and glucose uptake. The oxidative stress can lead to insulin resistance by activating various kinases such as JNK, which catalyze the phosphorylation of serine residues in IRS-1 inhibiting its activity and preventing its interaction with the insulin receptor. Furthermore, oxidative stress switches the GLUT4 sorting to the degradation of GLUT4 vesicles. The dietary astaxanthin administration improves insulin sensitivity, IRS-1 activation, Akt phosphorylation, and GLUT4 translocation in skeletal muscle leading to increased insulin sensitivity and a decrease in blood glucose level.
